MNXR161219: Phospholipid: diacylglycerol acyltransferase (16:1(9Z)/20:4(5Z,8Z,11Z,14Z)/16:0)

Reaction: 1,2-Diacyl-sn-glycerol(16:1(9Z)/20:4(5Z,8Z,11Z,14Z)) (MNXM1091528) + Phosphatidylcholine(18:2(9Z,12Z)/16:0) (MNXM1093779) = 1-18:2(9Z,12Z)-2-lysophosphatidylcholine (MNXM1091653) + Triacylglycerol (16:1(9Z)/20:4(5Z,8Z,11Z,14Z)/16:0) (MNXM1094199)
Not balanced or not checked.
Compounds:
- 1,2-Diacyl-sn-glycerol(16:1(9Z)/20:4(5Z,8Z,11Z,14Z)) (MNXM1091528; biggM:12dgr1619Z204n6)
- Phosphatidylcholine(18:2(9Z,12Z)/16:0) (MNXM1093779; biggM:pc182n6160)
- 1-18:2(9Z,12Z)-2-lysophosphatidylcholine (MNXM1091653; biggM:1agpc182)
- Triacylglycerol (16:1(9Z)/20:4(5Z,8Z,11Z,14Z)/16:0) (MNXM1094199; biggM:tag1619Z204n6160)

The same reaction in each source database:
- BiGG PLDAGAT_HDE_ARA_PALM_PC_8_c (Phospholipid: diacylglycerol acyltransferase (16:1(9Z)/20:4(5Z,8Z,11Z,14Z)/16:0)): 1-18:2(9Z,12Z)-2-lysophosphatidylcholine + Triacylglycerol (16:1(9Z)/20:4(5Z,8Z,11Z,14Z)/16:0) = Phosphatidylcholine(18:2(9Z,12Z)/16:0) + 1,2-Diacyl-sn-glycerol(16:1(9Z)/20:4(5Z,8Z,11Z,14Z))
